Pathway figure: Thrombin-induced ET-1 secretion in RPE is rho/ROCK1/2 dependent
Paper: Thrombin-Induced Endothelin-1 Synthesis and Secretion in Retinal Pigment Epithelial Cells Is Rho Kinase Dependent. Santosh Narayan, et al. J Ocul Pharmacol Ther. 2010 Oct;26(5):389-397. PMC2956378, FIG. 7
Automatic matches of the figure's words to Homo sapiens gene names (unchecked): ROCK1, ROCK2, GATA4, GATA2

Caption: Thrombin-induced ET-1 secretion in RPE is rho/ROCK1/2 dependent. Thrombin-mediated PAR-1 activation can simultaneously activate the Gq/11 and G12/13-dependent pathways, which in turn activates PLC-dependent IP3/DAG (Inositol 1,4,5-triphosphate/diacylglycerol) production and Rho activation, respectively. IP3-dependent [Ca2+]i elevation along with DAG can activate protein kinase C (PKC) that may influence ET-1 synthesis in some cells. We demonstrate that the predominant effect of thrombin on ET-1 production in ARPE-19 cells was via the Rho/ROCK1/2-dependent pathway. ROCK1/2 may increase ppET-1 mRNA synthesis by activating the GATA family of transcription factors (i.e., GATA-2/4) or by regulating the AP-1 family of transcription factors known to activate ppET-1 transcription. The physiological function of ET-1 secreted by the RPE is presently unknown. Considering some of the known actions of ET-1, it may mediate tissue repair by acting on its receptors in an autocrine manner or cause further damage to the neural retina by acting on its receptors in the inner retina.
